NDUFA1: pathway-derived functional interactions
Reactome functional interaction network. Organism: Homo sapiens.

- NDUFA1 is acted on by [activation] COQ10A, COQ10B, DMAC1, DMAC2, LYRM2, NDUFAF8, PYURF.
- NDUFA1 is functionally linked, without direction, to [same complex, shared input] ACAD9, COA1, ECSIT, MT-ND1, MT-ND2, MT-ND3, MT-ND4, MT-ND5, MT-ND6, NDUFA12, NDUFA9, NDUFAF1, NDUFAF2, NDUFAF3, NDUFAF4, NDUFAF5, NDUFAF6, NDUFAF7, NDUFB6, NDUFS1, NDUFS2, NDUFS3, NDUFS4, NDUFS5, NDUFS6, NDUFS7, NDUFS8, NDUFV1, NDUFV2, NDUFV3, TIMMDC1, TMEM126B, TMEM186.
- NDUFA1 is functionally linked, without direction, to [same complex] NDUFA10, NDUFA11, NDUFA13, NDUFA2, NDUFA3, NDUFA5, NDUFA6, NDUFA7, NDUFA8, NDUFAB1, NDUFB1, NDUFB10, NDUFB11, NDUFB2, NDUFB3, NDUFB4, NDUFB5, NDUFB7, NDUFB8, NDUFB9, NDUFC1, NDUFC2.